Cori cycle
Organism: Homo sapiens. WikiPathways WP1946.
Classified as: energy metabolic pathway

The Cori cycle is also known as the Lactic acid cycle, and refers to the metabolic process in which lactate produced by anaerobic glycolysis in the muscles is transported to the liver where it is converted to glucose, which then returns to the muscles and is metabolized back to lactate. It was discovered by Carl Ferdinand Cori and Gerty Cori.

Muscular activity requires ATP, which is provided by the breakdown of glycogen in the skeletal muscles. 
During glycogenolysis, the breakdown of glycogen produces glucose in the form of glucose-1-phosphate (G-1-P), which is then converted to G-6-P by phosphoglucomutase. 
G-6-P is fed into glycolysis, a process that provides ATP to the muscle cells as an energy source. It can also go into the pentose phosphate pathway if G-6-P concentration is high.

During muscular activity, ATP stores need to be constantly replenished. When the oxygen supply is sufficient, this energy comes from feeding pyruvate (from glycolysis), to the Krebs cycle. 

When the oxygen supply is insufficient, for example during intense muscular activity, energy must be released through anaerobic metabolism. 
During lactic acid fermentation, lactate dehydrogenase converts pyruvate to lactate. Fermentation regenerates NAD+, maintaining the NAD+ concentration so that additional glycolysis reactions can occur. The fermentation step oxidizes the NADH produced by glycolysis back to NAD+, transferring two electrons from NADH to reduce pyruvate into lactate. Lactacte produced by anaerobic fermentation does not accumulate inside the muscle cells, instead it is taken up by the liver, which initiates the other half of the Cori cycle. In the liver, gluconeogenesis reverses both glycolysis and fermentation by converting lactate first into pyruvate, and finally back to glucose. The glucose is supplied to the muscles through the bloodstream and is ready to be fed into further glycolysis reactions. If muscle activity has stopped, the glucose is used to replenish the supplies of glycogen through glycogenesis.

The glycolysis part of the cycle produces 2 ATP molecules at a cost of 6 ATP molecules consumed in the gluconeogenesis part. Each iteration of the cycle must be maintained by a net consumption of 4 ATP molecules. Therefor, the cycle cannot be sustained indefinitely. The Cori cycle shifts the metabolic burden from the muscles to the liver.

Source: Adapted from Wikipedia.

Proteins on this pathway have targeted assays available via the CPTAC Assay Portal.

Steps of the pathway (the order is not curated; it follows the arrows of the diagram):
1. Insulin catalyses SLC2A4
2. Glucose is linked to Glucose [brain] (catalysed by SLC2A1)
3. Glucose => G6P [adipose]
4. Glucose is linked to Glucose [muscle] (catalysed by SLC2A4)
5. Glucose is linked to Glucose [RBC] (catalysed by SLC2A1)
6. Glucose is linked to Glucose [liver] (catalysed by SLC2A2)
7. Glucose [muscle] => G6P [muscle] (catalysed by Hexokinase (HK1) [muscle])
8. G6P [muscle] => Glycogen [muscle]
9. G6P [muscle] => 6-Phosphogluconolactone [muscle] (catalysed by G6PD [muscle])
10. G6P [muscle] => Fructose 6P [muscle] (catalysed by GPI [muscle])
11. Glycogen [muscle] => G6P [muscle]
12. 6-Phosphogluconolactone [muscle] => 6P gluconate [muscle] (catalysed by Gluconolactonase [muscle])
13. 6P gluconate [muscle] => ribulose [muscle] (catalysed by 6P Gluconate DH (G6PD) [muscle])
14. ribulose [muscle] => Xylulose [muscle] (catalysed by Epimerase [muscle])
15. ribulose [muscle] => Ribose [muscle] (catalysed by Isomerase [muscle])
16. Xylulose [muscle] => G3P [muscle] (catalysed by Transketolase [muscle])
17. G3P [muscle] => Fructose 6P [muscle] (catalysed by TALDO1 [muscle])
18. Fructose 6P [muscle] is linked to Fructose 6P [muscle]
19. Fructose 6P [muscle] => Fructose 1,6-bisphosphate [muscle] (catalysed by PFKP [muscle])
20. Fructose 1,6-bisphosphate [muscle] => DHAP [muscle]
21. Fructose 1,6-bisphosphate [muscle] => G3P [muscle] (catalysed by ALDOA [muscle])
22. DHAP [muscle] => G3P [muscle] (catalysed by TPI1 [muscle])
23. G3P [muscle] + NAD+ [muscle] => 1,3-biphosphoglycerate [muscle] + NADH [muscle] (catalysed by GAPDH [muscle])
24. 1,3-biphosphoglycerate [muscle] + ADP [muscle] => 3-Phosphoglycerate [muscle] + ATP [muscle] (catalysed by PGK1:PGK2 complex)
25. 3-Phosphoglycerate [muscle] => 2-phosphoglycerate(3-) [muscle] (catalysed by PGAM1 [muscle])
26. 2-phosphoglycerate(3-) [muscle] => Phosphoenol Pyruvate [muscle] + H₂O [muscle] (catalysed by Enolase [muscle])
27. Phosphoenol Pyruvate [muscle] + ADP [muscle] => Pyruvate [muscle] + ATP [muscle] (catalysed by Pyruvate Kinase [muscle])
28. Pyruvate [muscle] -> [Kreb's Cycle] [mitochondria]
29. Pyruvate [muscle] -> Lactate [muscle] (catalysed by LDHA [muscle])
30. Lactate [muscle] is linked to Lactate [liver]
31. Lactate [liver] => Pyruvate [liver] (catalysed by LDHA [liver])
32. Pyruvate [liver] => G6P [liver]
33. G6P [liver] => Glucose [liver]
34. G6P [liver] => Glycogen [liver]
35. Glycogen [liver] => G6P [liver]
36. Ribose [muscle] => Sedoheptulose [muscle]
37. Sedoheptulose [muscle] => erythroses [muscle]
38. erythroses [muscle] => D-Fructose-6-phosphate [muscle] (catalysed by Transketolase [muscle])
39. D-Fructose-6-phosphate [muscle] is linked to Fructose 6P [muscle]
40. Glucose [RBC] => G6P [RBC] (catalysed by Hexokinase (HK1) [RBC])
41. G6P [RBC] => Pyruvate [RBC] (dashed line)
42. Pyruvate [RBC] is linked to Lactate [liver]
43. Xylulose [muscle] => G3P [muscle]
44. G3P [muscle] is linked to G3P [muscle]
45. Alanine [liver] => Pyruvate [liver] (catalysed by GPT [liver])
46. Alanine [liver] is linked to Pyruvate [muscle] (catalysed by GPT [liver])

Gene products (17): TPI1, SLC2A4, GPI, GPT, HK1, SLC2A1, G6PD, PGAM1, LDHA, INS, SLC2A2, GAPDH, PFKP, ALDOA, PGK1, TALDO1, PGK2

Small molecules: 6P gluconate, 1,3-biphosphoglycerate, G6P, NAD+, Alanine, 3-Phosphoglycerate, D-Fructose-6-phosphate, Xylulose, ribulose, Glycogen, Pyruvate, Fructose 6P, Fructose 1,6-bisphosphate, DHAP, 2-phosphoglycerate(3-), NADH, G3P, Lactate, Sedoheptulose, Phosphoenol Pyruvate, Glucose, H₂O, 6-Phosphogluconolactone, Ribose, erythroses, ATP, ADP

Linked pathways: Kreb's Cycle; Glycogenolysis; Glycogenesis; Glycolysis; Gluconeogenesis
Diagram labels: Brain; Adipose; RBC; Muscle; Liver
Notes on components:
- 6P gluconate: 6-Phospho-D-gluconate
- DHAP: dihydroxyacetone phosphate
- G3P: 3-phosphoglyceraldehyde
- 6-Phosphogluconolactone: 6-Phosphogluconolactone is meant here, iso 6P gloconoic acid lactone
References:
- C.F. Cori (1931) MAMMALIAN CARBOHYDRATE METABOLISM Physiological Reviews. DOI 10.1152/PHYSREV.1931.11.2.143